1-Radyl-2-acyl-sn-glycero-3-phosphocholine
KEGG compound C05212
Also called: 1-Organyl-2-acyl-sn-glycero-3-phosphocholine; 2-Acyl-1-alkyl-sn-glycero-3-phosphocholine

[Properties]
- Formula: C9H19NO7PR2

[Reactions]
- Acyl-CoA + 1-Organyl-2-lyso-sn-glycero-3-phosphocholine <=> CoA + 1-Radyl-2-acyl-sn-glycero-3-phosphocholine (R03438, EC 2.3.1.23, 2.3.1.63)
- 1-Radyl-2-acyl-sn-glycero-3-phosphocholine + 1-Alkyl-2-lyso-sn-glycero-3-phosphoethanolamine <=> 1-Alkyl-2-acylglycerophosphoethanolamine + 1-Organyl-2-lyso-sn-glycero-3-phosphocholine (R04721, EC 2.3.1.148)
- 1-Radyl-2-acyl-sn-glycero-3-phosphocholine + H2O <=> 1-Organyl-2-lyso-sn-glycero-3-phosphocholine + Carboxylate (R07387, EC 3.1.1.4)
- 1-Alkyl-2-acylglycerol + CDP-choline <=> 1-Radyl-2-acyl-sn-glycero-3-phosphocholine + CMP (R07389, EC 2.7.8.2)

[Pathways]
- Ether lipid metabolism (map00565)
- Metabolic pathways (map01100)

[Classification]
- Lipids > GP  Glycerophospholipids > GP01 Glycerophosphocholines > GP0102 1-alkyl,2-acylglycerophosphocholines

[Comment]
- Generic compound in reaction hierarchy

[Cross-references]
- PubChem: 7616
